# Quinpirole hydrochloride (USAN)
KEGG drug D05682

## Properties
Formula: C13H21N3. HCl
Exact mass: 255.1502
Mol weight: 255.79

## Efficacy
Antihypertensive

## Targets
DRD2
DRD3

## Pathways of the targets
cAMP signaling pathway (hsa04024)
Neuroactive ligand-receptor interaction (hsa04080)
Dopaminergic synapse (hsa04728)

## Class
Neuropsychiatric agent
DG01472  Dopamine agonist

## Classification
Drug groups > Neuropsychiatric agent > DG01472  Dopamine agonist
Target-based classification of drugs > G Protein-coupled receptors > Rhodopsin family > Dopamine > DRD2
Target-based classification of drugs > G Protein-coupled receptors > Rhodopsin family > Dopamine > DRD3

## Cross-references
CAS: 85798-08-9
PubChem: 47207343
LigandBox: D05682
J-GLOBAL: J276.268D
